PNLIPRP2, pancreatic lipase-related protein 2 (Homo sapiens)

Lipid-related gene in the LIPID MAPS Proteome Database (LMP001541). Gene ID 5408. UniProt P54317.

Synonyms: PLRP2
Alternate names: pancreatic lipase-related protein 2; PL-RP2; galactolipase
Map Location: 10q25.3
EC Number: 3.1.1.26
Catalytic Activity: 1,2-diacyl-3-beta-D-galactosyl-sn-glycerol + 2 H(2)O = 3-beta-D-galactosyl-sn-glycerol + 2 carboxylates.
Catalytic Activity: Triacylglycerol + H(2)O = diacylglycerol + a carboxylate.
Function: Lipase with broad substrate specificity. Can hydrolyze both phospholipids and galactolipids. Acts preferentially on monoglycerides, phospholipids and galactolipids. Contributes to milk fat hydrolysis. {ECO
Similarity: Belongs to the AB hydrolase superfamily. Lipase family.
Similarity: Contains 1 PLAT domain. {ECO
Subcellular Location: Secreted {ECO
Tissue Specificity: Pancreas.
KEGG pathways: Fat digestion and absorption; Pancreatic secretion
Reactome pathways: Digestion of dietary lipid
GO function: acylglycerol lipase activity (IDA); calcium ion binding (IDA); galactolipase activity (IDA); phospholipase activity (IDA); triglyceride lipase activity (TAS)
GO process: galactolipid catabolic process (IDA); lipid digestion (TAS); phospholipid catabolic process (IDA); small molecule metabolic process (TAS); triglyceride metabolic process (TAS)
GO component: extracellular region (TAS); extracellular space (IDA)
Domains: Alpha/Beta hydrolase fold; Lipase, N-terminal; Lipase/lipooxygenase, PLAT/LH2; Lipoprotein_lipase_LIPH; PLAT/LH2 domain; Pancreatic lipase; Triacylglycerol lipase family